QseBC Two-Component Signal Transduction System, quorum sensing related

Organism: Escherichia coli K-12 MG1655
Source: EcoCyc 27.1

Steps:
1. DNA-binding transcriptional activator QseB [cytosol] + QseC-N-phospho-L-histidine [inner membrane] => Phosphorylated DNA-binding transcriptional activator QseB [cytosol] + sensor histidine kinase QseC [inner membrane] (RXN0-5177)
   no enzyme is linked to this step in the database
2. sensor histidine kinase QseC [membrane] + ATP [in] => QseC-N-phospho-L-histidine [membrane] + ADP [in] (EC 2.7.13.3; RXN0-6446; location: inner membrane (sensu Gram-negative Bacteria))
   no enzyme is linked to this step in the database

Genes (2): qseB, qseC

Identifier: PWY0-1470
Synonyms: QseBC
Pathway class: Signal transduction pathways

Summary:
In E. coli K-12, QseBC is a two-component system involved in the activation of flagella and motility genes.

The system is best characterized in enterohemorrhagic (EHEC) and uropathogenic (UPAC) E. coli strains where it is a global regulator of virulence that responds to the quorum sensing molecule AI-3 and the host hormones epinephrine and norepinephrine (epi/NE); QseC (purified from EHEC and reconstituted into liposomes) autophosphorylates in response to epi/NE and AI-3, and transfers its phosphate to QseB in vitro (see [PMID 11929534, 16803956, 16135237, 19696934, 26426681, 26589223]). QseB and QseC of EHEC O157:H7 and E. coli K-12 MG1655 are almost identical; the QseC sensor kinases differ by eight amino acids while the QseB transcriptional activators differ by just three amino acids [PMID 11929534]. 

In E. coli K-12, QseBC is involved in FlhDC mediated transcriptional regulation of fliA and a qseC insertion mutant is non-motile in semi-solid agar [PMID 11929534]. QseBC is involved in autoinducer 2 (AI-2) induced biofilm formation; AI-2 stimulates biofilm formation via MqsR; MqsR induces expression of QseBC which promotes cell motility and leads to biofilm formation [PMID 16352847].
